Organism: Homo sapiens
Source: CORUM
Cell line: BMDMs infected with HSV1 or F. novicida
Purification: coimmunoprecipitation
Reference: PMID 34471287

Subunits (9):
- CASP8 (caspase 8): Caspase-8
- RIPK3 (receptor interacting serine/threonine kinase 3): Receptor-interacting serine/threonine-protein kinase 3
- FADD (Fas associated via death domain): FAS-associated death domain protein
- CASP1 (caspase 1): Caspase-1
- AIM2 (absent in melanoma 2): Interferon-inducible protein AIM2
- ZBP1 (Z-DNA binding protein 1): Z-DNA-binding protein 1
- PYCARD (PYD and CARD domain containing): Apoptosis-associated speck-like protein containing a CARD
- MEFV (MEFV innate immunity regulator, pyrin): Pyrin
- RIPK1 (receptor interacting serine/threonine kinase 1): Receptor-interacting serine/threonine-protein kinase 1

Complex: AIM2 PANoptosome complex
Interaction between AIM2, pyrin and ZBP1 drives the assembly of the AIM2 PANoptosome complex. Disruption of the AIM2 PANoptosome complex through deletion of key components inhibited cell death in response to HSV1 and F. novicida infections.
Functions: pattern recognition receptor signaling pathway; defense response to bacterium; regulation of apoptotic process; innate immune response; regulation of inflammatory response; defense response to virus; canonical inflammasome complex; response to dsDNA
